Cytochalasin B
Mus musculus, Comparative Toxicogenomics Database, MeSH D003571

Cytochalasin B results in decreased activity of protein:
- Lpl (PMID 9414485)

Cytochalasin B binds to protein:
- Slc2a1 (PMID 19686715)

Interactions in context:
- Cytochalasin B inhibits the reaction [INS1 protein results in increased uptake of Glucose] (PMID 25543134)
- Cytochalasin B inhibits the reaction [mono-(2-ethylhexyl)phthalate promotes the reaction [INS1 protein results in increased uptake of Glucose]] (PMID 25543134)
- oxophenylarsine inhibits the reaction [Cytochalasin B binds to SLC2A1 protein] (PMID 19686715)

Effects on cell and tissue processes:
- Cytochalasin B results in decreased glucose import across plasma membrane, in 3T3 Cells (PMID 25111128)
- Cytochalasin B inhibits the reaction [Cadmium results in increased protein localization to nucleus] (PMID 24077948)
